MNXR196496: methylamine dehydrogenase (cytochrome c)

Reaction: an alkylamine + 2 an oxidized cytochrome c550 + H2O = an aldehyde + NH4(+) + 2 a reduced cytochrome c550
Not balanced or not checked.
Compounds:
- an alkylamine (MNXM1363614; metacycM:Alkylamines), CH5N*, charge 1, SMILES [*]C[NH3+]
- an oxidized cytochrome c550 (MNXM8481; metacycM:Cytochromes-C550-Ox), C34H32FeN4O4S2*2, charge -1, SMILES [*]SC(C)C1=C(C)C2=CC3=C(C(C)S[*])C(C)=C4C=C5C(C)=C(CCC(=O)[O-])C6=[N+]5[Fe-]5(N7C(=CC1=[N+]25)C(C)=C(CCC(=O)[O-])C7=C6)N43
- H2O (WATER; mnx:WATER), H2O, charge 0, SMILES [H]O[H]
- an aldehyde (MNXM277; chebi:17478), CHO*, charge 0, SMILES [*]C=O
- NH4(+) (MNXM729302; chebi:28938), H4N, charge 1, SMILES [H][N+]([H])([H])[H]
- a reduced cytochrome c550 (MNXM8482; metacycM:Cytochromes-C550-Red), C34H32FeN4O4S2*2, charge -2, SMILES [*]SC(C)C1=C(C)C2=CC3=C(C(C)S[*])C(C)=C4C=C5C(C)=C(CCC(=O)[O-])C6=[N+]5[Fe-2]5(N7C(=CC1=[N+]25)C(C)=C(CCC(=O)[O-])C7=C6)N43
EC numbers: 1.4.2

The same reaction in each source database:
- MetaCyc RXN-12442 (methylamine dehydrogenase (cytochrome c)): an alkylamine + H2O + 2 an oxidized cytochrome c550 => an aldehyde + ammonium + 2 a reduced cytochrome c550 + 2 H+
